Pathway figure: Gut Microbiota-Derived Diaminopimelic Acid Promotes the NOD1/RIP2 Signaling Pathway and Plays a Key Role in the Progression of Severe Acute Pancreatitis
Paper: Gut Microbiota-Derived Diaminopimelic Acid Promotes the NOD1/RIP2 Signaling Pathway and Plays a Key Role in the Progression of Severe Acute Pancreatitis. Juying Jiao, et al. Front Cell Infect Microbiol. 2022;12:838340. PMC9257083, F6
Text mining of the figure suggests these Homo sapiens genes: DAP, NOD1, TNF

Caption: Schematic illustration showing that QYKL and neomycin ameliorate severe acute pancreatitis through the gut microbiota-DAP/NOD1 signaling axis.
